ADH6 (Homo sapiens): relations recorded in Comparative Toxicogenomics Database
Pathway Commons computed the links between genes from records about chemicals. Many just mean that two genes share a chemical or a treatment in the cited papers.

ADH6 has its expression controlled by AHR [PMID 27055685]; ARNT [PMID 27055685].
ADH6 is affected by 17beta-estradiol [PMID 20106945]; 2,3,7,8-tetrachlorodibenzodioxine [PMID 20106945, 21632981, 22298810, 26159488, 26238291, 27055685]; 2,3-dimethoxynaphthalene-1,4-dione [PMID 17547211]; 3,3',4,4',5-pentachlorobiphenyl [PMID 27055685]; 3-methylcholanthrene [PMID 27055685]; CH-223191 [PMID 27055685]; N(alpha)-methyl-L-tryptophan [PMID 31054353]; N-nitrosodiethylamine [PMID 21527772, 30102407]; N-nitrosodimethylamine [PMID 17547211]; O-methyleugenol [PMID 32234424]; Rosiglitazone [PMID 25572481]; Zinc deficiency [PMID 18356318]; aflatoxin B1 [PMID 20106945, 21632981, 21641981, 27153756, 33354967]; aldehyde [PMID 25014914]; atazanavir sulfate [PMID 33819548]; benzo[a]pyrene [PMID 20106945, 21632981, 22316170, 26238291, 27901495, 32234424]; bisphenol A [PMID 30903817, 32145629]; butanal [PMID 26079696]; cadmium atom [PMID 17547211, 35301059]; cadmium dichloride [PMID 17547211]; chenodeoxycholic acid [PMID 33819548]; copper(II) sulfate [PMID 19549813]; cyclosporin A [PMID 20106945, 21632981, 25562108, 27989131, 33819548]; deoxycholic acid [PMID 33819548]; endosulfan [PMID 26159488].
ADH6 is affected by glycochenodeoxycholic acid [PMID 33819548]; glycocholic acid [PMID 33819548]; glycodeoxycholic acid [PMID 33819548]; leflunomide [PMID 28988120]; nefazodone [PMID 33819548]; paracetamol [PMID 29067470, 33819548]; pentanal [PMID 26079696]; perfluorononanoic acid [PMID 32588087]; perfluorooctane-1-sulfonic acid [PMID 32588087]; phenobarbital [PMID 19084549]; propanal [PMID 26079696]; quercetin [PMID 21632981]; silicon dioxide [PMID 25895662]; sodium arsenite [PMID 29301061]; tartrazine [PMID 33819548]; urethane [PMID 28818685]; valproic acid [PMID 29154799, 29501571]; zoledronic acid [PMID 24714768].